Category: Solute carrier family 49
Organism: Homo sapiens
Source: HGNC, mainclass

Members (4):
- FLVCR1, FLVCR2, SLC49A3, SLC49A4